GNA11
Organism: Homo sapiens
Identifier: P29992
Protein name: Guanine nucleotide-binding protein subunit alpha-11

Regulation collected from pathway and interaction resources:
- RGS3 (Regulator of G protein signaling 3) acts on GNA11 [ACSN, BioGRID, HPRD, MPPI, SPIKE; PMID 10999941, 12011974, 12534294, 20628572, 12193720, 9858594, 16189514]
- EDNRA (Endothelin-1 receptor) activates GNA11 [Cellinker, HPRD, KEGG, SPIKE, Wang; PMID 7882989, 10789830, 16189514]
- ADRA1B (Alpha-1B adrenergic receptor) activates GNA11 [HPRD, SIGNOR, Wang; PMID 9481484, 1334487]
- CHRM1 (Muscarinic acetylcholine receptor M1) activates GNA11 [CA1, Cui2007, KEGG, Wang; PMID 12200418, 14976183]
- EDNRB (Endothelin receptor type B) acts on GNA11 [Cellinker, HPRD, Wang; PMID 7882989, 10789830]
- GNRHR (Gonadotropin-releasing hormone receptor) activates GNA11 [KEGG, KEGG-MEDICUS, SPIKE, Wang; PMID 10734055, 1333052]
- HTR2B (5-hydroxytryptamine receptor 2B) activates GNA11 [HINT, HPRD, Wang; PMID 11916537, 8621713]
- ADRA1A (Alpha-1A adrenergic receptor) activates GNA11 [CA1, Cui2007, KEGG, SIGNOR, Wang; PMID 1334487]
- AGTR1 (Type-1 angiotensin II receptor) activates GNA11 [KEGG, SIGNOR, Wang; PMID 20181817]
- BDKRB1 (B1 bradykinin receptor) activates GNA11 [CA1, Cui2007, Wang; PMID 11379050]
- BDKRB2 (B2 bradykinin receptor) activates GNA11 [HPRD, Wang; PMID 12130679]
- CHRM2 (Muscarinic acetylcholine receptor M2) activates GNA11 [HPRD, Wang; PMID 7797501]
- GRM1 (Metabotropic glutamate receptor 1) activates GNA11 [CA1, Cui2007, KEGG, Wang; PMID 12351712]
- HTR2A (5-hydroxytryptamine receptor 2A) activates GNA11 [HPRD, KEGG, Wang; PMID 11916537]
- KDR (Vascular endothelial growth factor receptor 2) acts on GNA11 [HPRD, PhosphoPoint; PMID 12670961]
- PLCB1 (1-phosphatidylinositol 4,5-bisphosphate phosphodiesterase beta-1) activates GNA11 [SIGNOR, Wang; PMID 1322796]
- RGS2 (Regulator of G protein signaling 2) inhibits GNA11 [CA1, Cui2007, Wang; PMID 14976183]
- TRHR (Thyrotropin-releasing hormone receptor) activates GNA11 [KEGG-MEDICUS, SIGNOR, Wang; PMID 27515033]
- Signalling regulators without a cited paper, each activates GNA11: ADCYAP1R1, ARR3, CASR, CD300LF, CHRM5, CXADR, DUSP2, FFAR1, GHSR, NR1I3, P2RY1, PSMG1, PTH1R, SLC33A1, SNRNP35, SPG7, SPR [KEGG]; ADRA1D, AVPR1A, CCKAR, CHRM3, CYSLTR1, HRH1, LHCGR, TACR1, TACR2, TACR3 [KEGG, Wang]; AR [Cui2007, Wang]; AVPR1B, CCKBR, CYSLTR2, ESR1, ESR2, F2R, F2RL3, GRM5, GRPR, HTR2C, LTB4R2, NTSR1, OXTR, PRKACA, PTAFR, PTGER1, PTGER3, PTGFR [Wang]; KISS1R, LPAR1, LPAR4, LPAR5 [KEGG-MEDICUS]; LPAR2, LPAR3 [KEGG-MEDICUS, Wang]
- Small molecules without a cited paper, each acts on GNA11: 25102847, 5311 [CancerDrugsDB]
- Binding partners, no direction known: AGTR2 [Cui2007, Wang]; CFTR [HINT, SPIKE; PMID 17110338, 26618866, 17145710]; GNB1 [Cui2007, HINT, Wang; PMID 35271311]; PGRMC1 [Cui2007, Wang]; TSHR [HPRD, NetPath; PMID 8552586, 17891229]

Intercellular roles and location: adhesion, cell adhesion, intracellular, plasma membrane
SIGNOR pathways: GPCR_HCC; Thyroid Hormone Metabolism
NetPath pathways: Corticotropin-releasing hormone (CRH); Thyroid-stimulating hormone (TSH)